DRD2(short)-DRD4 complex
Homo sapiens, CORUM

The study shows that whereas the most frequent 4-repeat (D4.4) and the 2-repeat (D4.2) variants form functional heteromers with the short isoform of the dopamine D2 receptor (D2S), the 7-repeat risk allele (D4.7) does not. D2 receptor activation in the D2S-D4 receptor heteromer potentiates D4 receptor-mediated MAPK signaling in transfected cells and in the striatum, which did not occur in cells expressing D4.7 or in the striatum of knockin mutant mice carrying the 7 repeats of the human D4.7 in the third intracellular loop of the D4 receptor (PMID: 21844870). DRD2 is alternatively spliced, the variant in this complex is D2-short.

Functions: MAPK cascade; G protein-coupled receptor signaling pathway; G protein-coupled dopamine receptor signaling pathway
Disease: Polymorphic variants of the dopamine D4 receptor have been consistently associated with attention-deficit hyperactivity disorder (ADHD). A high prevalence of the D4.7 variant has been demonstrated in children diagnosed with ADHD (PMID: 21844870).
Cell line: HEK293T cells
Purification: bioluminescence resonance energy transfer
Reference: PMID 21844870

Subunits (2):
- DRD2 (dopamine receptor D2): D(2) dopamine receptor
- DRD4 (dopamine receptor D4): D(4) dopamine receptor
